STE50 localizes to cortical polarity patches during mating projection formation to initiate polarized growth of the shmoo
Organism: Saccharomyces cerevisiae S288C
Type: Gene Ontology causal activity model
Gene products: STE50

Activities:
1. activity of STE50 [mutant phenotype: PMID 36538537]
   is causally upstream of or within step 2 (establishment of cell polarity) [mutant phenotype: PMID 36538537]
2. establishment of cell polarity
   occurs in: cell cortex [PMID 36538537]; mating projection tip [PMID 36538537]
   part of: cell morphogenesis involved in conjugation with cellular fusion [PMID 36538537]